NAD
Gallus gallus, Comparative Toxicogenomics Database, MeSH D009243

Interactions in context:
- TIPARP protein results in increased abundance of NAD (PMID 20876576)
